Pathway figure: Nuclear Envelope Integrity in Health and Disease: Consequences on Genome Instability and Inflammation
Paper: Nuclear Envelope Integrity in Health and Disease: Consequences on Genome Instability and Inflammation. Benoit R. Gauthier, et al. Int J Mol Sci. 2021 Jul;22(14):7281. PMC8307504, F6
Possible Homo sapiens genes, matched automatically to the figure's text: CGAS, IRF3, TBK1

Caption: The cGAS–cGAMP–STING signaling pathway: a universal sensor for double-strand DNA (dsDNA). (A). cGAS function is to sense DNA from the cytoplasm as result of infection, genomic, or mitochondrial instability. cGAS activation through the generation of cGAMP will drive the activation of the innate immune response and leads to the secretion of Interferon type 1 as well as a cocktail of cytokines. (B). Molecular mechanism of cGAS/STING pathway. cGAMP is the ligand for the STING receptor (shown in pink) and results in the activation of the transcription regulator factors NF-κβ and IRF-3 that drive the secretion of several pro-inflammatory molecules (Adapted from Ablasser et al. [] and Motwani et al. []).
